Ligand: HLA-DQA1
Organism: Homo sapiens
Protein name: HLA class II histocompatibility antigen, DQ alpha 1 chain

Receptors in cell-cell communication lists:
CD4 (T-cell surface glycoprotein CD4): listed by CellChatDB (via LIANA), CellChatDB v2, LIANA consensus, NicheNet v2, OmniPath ligrecextra; MHC-II signalling; cell-cell contact; KEGG: hsa04514; stimulation
LAG3 (Lymphocyte activation gene 3 protein): listed by ICELLNET (via LIANA), ICELLNET v2, LIANA consensus, NicheNet v2; Checkpoint: Lag3; PMID 26927206, 22437870